Relations of Homo sapiens FAM182A in Comparative Toxicogenomics Database, through Pathway Commons

FAM182A is affected by Resveratrol [PMID 23557933]; acrylamide [PMID 32763439]; cadmium atom [PMID 23369406, 24376830]; levonorgestrel [PMID 19074003]; propofol [PMID 35238236]; testosterone undecanoate [PMID 19074003]; valproic acid [PMID 29154799].